N-Formimino-L-glutamate (cpd00344) in ModelSEED biochemistry

formula C6H9N2O4, charge -1, mass 173.0; SMILES [NH2+]=CN[C@@H](CCC(=O)[O-])C(=O)[O-]; InChIKey NRXIKWMTVXPVEF-BYPYZUCNSA-M

Synonyms: (2S)-2-[(iminiomethyl)amino]pentanedioate; (2S)-2-[(iminiumylmethyl)amino]pentanedioate; N-formimidoyl-L-glutamate; N-formimino-glutamate; N-(iminiumylmethyl)-L-glutamic acid; N-Formimidoyl-L-glutamate; N-formimidoyl-L-glutamate anion; alpha-formamidinoglutarate

KEGG C00439; MetaCyc N-FORMIMINO-L-GLUTAMATE; ChEBI 58928; BiGG forglu

Formed in:
- L-Glutamate + Formamide => H2O + N-Formimino-L-glutamate (rxn01639, EC 3.5.3.8)
- L-Glutamate + 5-Formiminotetrahydrofolate <=> Tetrahydrofolate + N-Formimino-L-glutamate (rxn01641, EC 2.1.2.5)
- H2O + 4-Imidazolone-5-propanoate => N-Formimino-L-glutamate (rxn01642, EC 3.5.2.7)
- L-Glutamate + 5-Formiminotetrahydrofolate <=> N-Formimino-L-glutamate + THF-GLU-N (rxn47589, EC 2.1.2.5)
- H2O + 4-imidazolone-5-propanoate <=> N-Formimino-L-glutamate (rxn49561)
Consumed in:
- H2O + N-Formimino-L-glutamate => NH3 + N-Formyl-L-glutamate (rxn01640, EC 3.5.3.13)
- H2O + N-Formimino-L-glutamate => NH3 + N-formyl-L-glutamate (rxn19728, EC 3.5.3.13)